EC 2.1.1.374: 2-heptyl-1-hydroxyquinolin-4(1H)-one methyltransferase

Class: Transferases (EC 2.-.-.-) > Transferring one-carbon groups (EC 2.1.-.-) > Methyltransferases (EC 2.1.1.-)
Reaction catalysed:
- 2-heptyl-1-hydroxy-4(1H)-quinolinone + S-adenosyl-L-methionine = 2-heptyl-1-methoxy-4(1H)-quinolinone + S-adenosyl-L-homocysteine + H(+)
Rhea reactions: 2-heptyl-1-hydroxy-4(1H)-quinolinone + S-adenosyl-L-methionine = 2-heptyl-1-methoxy-4(1H)-quinolinone + S-adenosyl-L-homocysteine + H(+) (RHEA:65924); 3-bromo-2-heptyl-1-hydroxy-4(1H)-quinolinone + S-adenosyl-L-methionine = 3-bromo-2-heptyl-1-methoxy-4(1H)-quinolinone + S-adenosyl-L-homocysteine + H(+) (RHEA:65928); 3-methyl-1-oxo-2-[3-oxo-3-(pyrrolidin-1-yl)propyl]-1,5-dihydrobenzo[4,5]imidazo[1,2-a]pyridine-4-carbonitrile + S-adenosyl-L-methionine = 3,5-dimethyl-1-oxo-2-[3-oxo-3-(pyrrolidin-1-yl)propyl]-1,5-dihydrobenzo[4,5]imidazo[1,2-a]pyridine-4-carbonitrile + S-adenosyl-L-homocysteine + H(+) (RHEA:65932)
Comments:
- The enzyme, found in mycobacteria, is a member of a family of heterocyclic toxin methyltransferases.
- It is involved in defense against several antimicrobial natural compounds and drugs.
- 4-Hydroxyquinolin-2(1H)-one, 2-heptylquinolin-4(1H)-one, 2-heptyl-3-hydroxyquinolin-4(1H)-one (the "Pseudomonas quinolone signal", PQS) and the flavonol quercetin are also O-methylated, albeit with lower activity.
- The enzyme also N-methylates the bactericidal compound 3-methyl-1-oxo-2-[3-oxo-3-(pyrrolidin-1-yl)propyl]-1,5-dihydrobenzo[4,5]imidazo[1,2-a]pyridine-4-carbonitrile.

Swiss-Prot proteins (5 in 5 organisms):
- Mycobacterium bovis (strain BCG / Pasteur 1173P2): htm (A1KG37)
- Mycobacterium tuberculosis (strain ATCC 25177 / H37Ra): htm (A5TZU0)
- Mycobacterium tuberculosis (strain ATCC 25618 / H37Rv): htm (P9WKL5)
- Mycobacterium tuberculosis (strain CDC 1551 / Oshkosh): htm (P9WKL4)
- Mycobacteroides abscessus (strain ATCC 19977 / DSM 44196 / CCUG 20993 / CIP 104536 / JCM 13569 / NCTC 13031 / TMC 1543 / L948) (Mycobacterium abscessus): htm (B1MCE2)
